URC2 (SGD:S000002928)
Organism: Saccharomyces cerevisiae S288C
Type: Gene Ontology causal activity model

Annotated activities:
- URC2 acts in uracil catabolic process [sequence similarity: PMID 18550080]
- URC2 has sequence-specific DNA binding [high throughput direct assay: PMID 19111667]
- URC2 has zinc ion binding [automatically integrated combinatorial: PMID 30358795]
Other statements:
- URC2 (located in cytoplasm) [high throughput direct assay: PMID 14562095]
- URC2 (located in nucleus) [high throughput direct assay: PMID 14562095]